Rbbp6 (MGI:MGI:894835)
GO-CAM causal activity model. Organism: Mus musculus.

Annotated activities:
- Rbbp6 acts causally upstream of or within somite development [mutant phenotype: PMID 17470788]
- Rbbp6 acts causally upstream of or within embryonic organ development [genetic interaction: PMID 17470788]
- Rbbp6 acts causally upstream of or within in utero embryonic development [mutant phenotype: PMID 17470788]
- Rbbp6 acts causally upstream of or within multicellular organism growth [mutant phenotype: PMID 17470788]